PLA2G3 (Homo sapiens): relations recorded in Recon X
Pathway Commons derived these pairs by rule from the database's reactions. Any PMIDs belong to those reactions, and may not test the pair.

PLA2G3 catalyses a step that precedes the step catalysed by SLC27A4 [PMID 9, 2009, 10518211, 10713052, 12856180, 20086080].
PLA2G3 controls consumption of phosphatidylglycerol(1-) [PMID 10713052].